LPS lipid A biosynthesis in Bacillus cereus (strain ZK / E33L)

Class: Bacterial outer membrane biogenesis

Member: Bifunctional protein GlmU, gene glmU (BCE33L0044), UniProt Q63HI4, EC 2.7.7.23, 2.3.1.157
  alpha-D-glucosamine 1-phosphate + acetyl-CoA = N-acetyl-alpha-D-glucosamine 1-phosphate + CoA + H(+) [RHEA:13725]
  N-acetyl-alpha-D-glucosamine 1-phosphate + UTP + H(+) = UDP-N-acetyl-alpha-D-glucosamine + diphosphate [RHEA:13509]
  Cofactors: Mg(2+)
  Location: Cytoplasm
  Evidence for the pathway: by sequence model
